# Nitric oxide + Azide <=> Nitrous oxide + Nitrogen
KEGG reaction R09808

Equation:
Nitric oxide + Azide <=> Nitrous oxide + Nitrogen

Compounds:
- Nitric oxide (C00533, NO)
- Nitrogen (C00697, N2)
- Nitrous oxide (C00887, N2O)
- Azide (C19935, N3)

Substrate-product pairs:
- Nitric oxide / Nitrous oxide (RC02794)

Pathways:
- Nitrogen metabolism (map00910)
- Metabolic pathways (map01100)
- Microbial metabolism in diverse environments (map01120)

Enzymes:
- nitric oxide reductase [NAD(P)+, nitrous oxide-forming] (EC 1.7.1.14)

Orthologs:
- fungal nitric oxide reductase (CYP55, K15877)

Comment:
- incomplete reaction
